GPI14 (SGD:S000003774)
Organism: Saccharomyces cerevisiae S288C
Type: Gene Ontology causal activity model

Annotated activities:
- GPI14 acts in fungal-type cell wall organization [mutant phenotype: PMID 16134120]
- GPI14 acts in GPI anchor biosynthetic process (part of fungal-type cell wall organization) [mutant phenotype, physical interaction: PMID 15635094, PMID 16134120]
Other statements:
- GPI14 (contributes to dol-P-Man:GlcN-acyl-PI alpha-1,4-mannosyltransferase activity (part of GPI anchor biosynthetic process (part of fungal-type cell wall organization); input PBN1)) [direct assay: PMID 15635094]
- GPI14 (located in endoplasmic reticulum) [high throughput direct assay: PMID 26928762]
- GPI14 (part of glycosylphosphatidylinositol-mannosyltransferase I complex) [physical interaction: PMID 15635094]